References for The Putative Beta-Barrel Porin/Alpha Amylase or Phenol_MetA-deg (BBP/AA) Family (TC 9.B.153)
============================================================

Rouse, S.L., F. Stylianou, H.Y.G. Wu, J.L. Berry, L. Sewell, R.M.L. Morgan, A.C. Sauerwein, and S. Matthews. (2018). The FapF Amyloid Secretion Transporter Possesses an Atypical Asymmetric Coiled Coil. J. Mol. Biol. 430: 3863-3871.